Caption: Active sites of PurH and PurJ. (A) Schematic diagram of the PurH active site formed at the dimer interface. Letters in parenthesis refer to the chain id for each residue. Hydrogen bonds are indicated by dashed lines. (B) Schematic diagram of the PurJ active site with XMP bound.
Paper: Structural Biology of the Purine Biosynthetic Pathway. Yang Zhang, et al. Cell Mol Life Sci. ;65(23):3699-3724. PMC2596281, F18
Pathway figure: Active sites of PurH and PurJ
